# cysteine-rich secretory protein LCCL domain-containing
KEGG ortholog K24243
Symbol: CRISPLD

## Functional classification
* KEGG Orthology (KO) > Brite Hierarchies > Protein families: signaling and cellular processes > Domain-containing proteins not elsewhere classified
* Domain-containing proteins not elsewhere classified > Other domain-containing proteins > CAP domain-containing proteins

## Genes in model organisms
* Homo sapiens (human): CRISPLD1, CRISPLD2
* Mus musculus (house mouse): Crispld2, Crispld1
* Rattus norvegicus (rat): Crispld2, Crispld1

## References
* Chiquet BT et al. Nonsyndromic cleft lip and palate: CRISPLD genes and the folate gene pathway connection. Birth Defects Res A Clin Mol Teratol 91:44-9 (2011) PMID:21254358
